oxidized GTP and dGTP detoxification (MetaCyc pathway)

6 reactions in ModelSEED biochemistry, ordered through shared intermediates.

1. GTP + Hydrogen oxide <=> 2 H+ + 8-oxo-GTP
  RXN-11409.c, rxn21790
2. H2O + 8-oxo-GTP => PPi + 8-oxo-GMP
  RXN-11397.c, rxn21780; EC 3.6.1.-
3. dGTP + Hydrogen oxide <=> 2 H+ + 8-oxo-7,8-dihydro-2'-dGTP
  RXN-11410.c, rxn21791
4. H2O + 8-oxo-7,8-dihydro-2'-dGTP => PPi + 8-Oxo-dGMP
  MutT, rxn21779; EC 3.6.1.55
5. dGTP + 2 Hydrogen oxide => H2O + H+ + 8-oxo-7,8-dihydro-2'-dGTP
  unnamed reaction, rxn40973
6. GTP + 2 Hydrogen oxide => H2O + H+ + 8-oxo-GTP
  unnamed reaction, rxn45387

Classes: Detoxification; Metabolic Clusters